4-(5-benzo(1,3)dioxol-5-yl-4-pyridin-2-yl-1H-imidazol-2-yl)benzamide (part 30 of 119)
Homo sapiens, Comparative Toxicogenomics Database, MeSH C459179

- [LDN 193189 co-treated with 4-(5-benzo(1,3)dioxol-5-yl-4-pyridin-2-yl-1H-imidazol-2-yl)benzamide co-treated with EGF protein co-treated with FGF2 protein] results in increased expression of GPX2 mRNA (PMID 34480604)
- [LDN 193189 co-treated with 4-(5-benzo(1,3)dioxol-5-yl-4-pyridin-2-yl-1H-imidazol-2-yl)benzamide co-treated with EGF protein co-treated with FGF2 protein] results in increased expression of GRIA2 mRNA (PMID 34480604)
- [LDN 193189 co-treated with 4-(5-benzo(1,3)dioxol-5-yl-4-pyridin-2-yl-1H-imidazol-2-yl)benzamide co-treated with EGF protein co-treated with FGF2 protein] results in increased expression of GRIA3 mRNA (PMID 34480604)
- [LDN 193189 co-treated with 4-(5-benzo(1,3)dioxol-5-yl-4-pyridin-2-yl-1H-imidazol-2-yl)benzamide co-treated with EGF protein co-treated with FGF2 protein] results in increased expression of GSTA1 mRNA (PMID 34480604)
- [LDN 193189 co-treated with 4-(5-benzo(1,3)dioxol-5-yl-4-pyridin-2-yl-1H-imidazol-2-yl)benzamide co-treated with EGF protein co-treated with FGF2 protein] results in increased expression of GSTA2 mRNA (PMID 34480604)
- [LDN 193189 co-treated with 4-(5-benzo(1,3)dioxol-5-yl-4-pyridin-2-yl-1H-imidazol-2-yl)benzamide co-treated with EGF protein co-treated with FGF2 protein] results in increased expression of GUCY1A1 mRNA (PMID 34480604)
- [LDN 193189 co-treated with 4-(5-benzo(1,3)dioxol-5-yl-4-pyridin-2-yl-1H-imidazol-2-yl)benzamide co-treated with EGF protein co-treated with FGF2 protein] results in increased expression of HAND2 mRNA (PMID 34480604)
- [LDN 193189 co-treated with 4-(5-benzo(1,3)dioxol-5-yl-4-pyridin-2-yl-1H-imidazol-2-yl)benzamide co-treated with EGF protein co-treated with FGF2 protein] results in increased expression of HAVCR1 mRNA (PMID 34480604)
- [LDN 193189 co-treated with 4-(5-benzo(1,3)dioxol-5-yl-4-pyridin-2-yl-1H-imidazol-2-yl)benzamide co-treated with EGF protein co-treated with FGF2 protein] results in increased expression of HES5 mRNA (PMID 34480604)
- [LDN 193189 co-treated with 4-(5-benzo(1,3)dioxol-5-yl-4-pyridin-2-yl-1H-imidazol-2-yl)benzamide co-treated with EGF protein co-treated with FGF2 protein] results in increased expression of HMGCS2 mRNA (PMID 34480604)
- [LDN 193189 co-treated with 4-(5-benzo(1,3)dioxol-5-yl-4-pyridin-2-yl-1H-imidazol-2-yl)benzamide co-treated with EGF protein co-treated with FGF2 protein] results in increased expression of HOXA1 mRNA (PMID 34480604)
- [LDN 193189 co-treated with 4-(5-benzo(1,3)dioxol-5-yl-4-pyridin-2-yl-1H-imidazol-2-yl)benzamide co-treated with EGF protein co-treated with FGF2 protein] results in increased expression of HOXA2 mRNA (PMID 34480604)
- [LDN 193189 co-treated with 4-(5-benzo(1,3)dioxol-5-yl-4-pyridin-2-yl-1H-imidazol-2-yl)benzamide co-treated with EGF protein co-treated with FGF2 protein] results in increased expression of HOXA5 mRNA (PMID 34480604)
- [LDN 193189 co-treated with 4-(5-benzo(1,3)dioxol-5-yl-4-pyridin-2-yl-1H-imidazol-2-yl)benzamide co-treated with EGF protein co-treated with FGF2 protein] results in increased expression of HOXB3 mRNA (PMID 34480604)
- [LDN 193189 co-treated with 4-(5-benzo(1,3)dioxol-5-yl-4-pyridin-2-yl-1H-imidazol-2-yl)benzamide co-treated with EGF protein co-treated with FGF2 protein] results in increased expression of HOXD4 mRNA (PMID 34480604)
- [LDN 193189 co-treated with 4-(5-benzo(1,3)dioxol-5-yl-4-pyridin-2-yl-1H-imidazol-2-yl)benzamide co-treated with EGF protein co-treated with FGF2 protein] results in increased expression of HSD3B1 mRNA (PMID 34480604)
- [LDN 193189 co-treated with 4-(5-benzo(1,3)dioxol-5-yl-4-pyridin-2-yl-1H-imidazol-2-yl)benzamide co-treated with EGF protein co-treated with FGF2 protein] results in increased expression of IFI44 mRNA (PMID 34480604)
- [LDN 193189 co-treated with 4-(5-benzo(1,3)dioxol-5-yl-4-pyridin-2-yl-1H-imidazol-2-yl)benzamide co-treated with EGF protein co-treated with FGF2 protein] results in increased expression of IGFBP7 mRNA (PMID 34480604)
- [LDN 193189 co-treated with 4-(5-benzo(1,3)dioxol-5-yl-4-pyridin-2-yl-1H-imidazol-2-yl)benzamide co-treated with EGF protein co-treated with FGF2 protein] results in increased expression of IGHV3 mRNA (PMID 34480604)
- [LDN 193189 co-treated with 4-(5-benzo(1,3)dioxol-5-yl-4-pyridin-2-yl-1H-imidazol-2-yl)benzamide co-treated with EGF protein co-treated with FGF2 protein] results in increased expression of IL1R1 mRNA (PMID 34480604)
- [LDN 193189 co-treated with 4-(5-benzo(1,3)dioxol-5-yl-4-pyridin-2-yl-1H-imidazol-2-yl)benzamide co-treated with EGF protein co-treated with FGF2 protein] results in increased expression of ISL1 mRNA (PMID 34480604)
- [LDN 193189 co-treated with 4-(5-benzo(1,3)dioxol-5-yl-4-pyridin-2-yl-1H-imidazol-2-yl)benzamide co-treated with EGF protein co-treated with FGF2 protein] results in increased expression of KRT6A mRNA (PMID 34480604)
- [LDN 193189 co-treated with 4-(5-benzo(1,3)dioxol-5-yl-4-pyridin-2-yl-1H-imidazol-2-yl)benzamide co-treated with EGF protein co-treated with FGF2 protein] results in increased expression of LEF1 mRNA (PMID 34480604)
- [LDN 193189 co-treated with 4-(5-benzo(1,3)dioxol-5-yl-4-pyridin-2-yl-1H-imidazol-2-yl)benzamide co-treated with EGF protein co-treated with FGF2 protein] results in increased expression of LUM mRNA (PMID 34480604)
- [LDN 193189 co-treated with 4-(5-benzo(1,3)dioxol-5-yl-4-pyridin-2-yl-1H-imidazol-2-yl)benzamide co-treated with EGF protein co-treated with FGF2 protein] results in increased expression of MAFG mRNA (PMID 34480604)
- [LDN 193189 co-treated with 4-(5-benzo(1,3)dioxol-5-yl-4-pyridin-2-yl-1H-imidazol-2-yl)benzamide co-treated with EGF protein co-treated with FGF2 protein] results in increased expression of MLIP mRNA (PMID 34480604)
- [LDN 193189 co-treated with 4-(5-benzo(1,3)dioxol-5-yl-4-pyridin-2-yl-1H-imidazol-2-yl)benzamide co-treated with EGF protein co-treated with FGF2 protein] results in increased expression of MMP1 mRNA (PMID 34480604)
- [LDN 193189 co-treated with 4-(5-benzo(1,3)dioxol-5-yl-4-pyridin-2-yl-1H-imidazol-2-yl)benzamide co-treated with EGF protein co-treated with FGF2 protein] results in increased expression of MPZL1 mRNA (PMID 34480604)
- [LDN 193189 co-treated with 4-(5-benzo(1,3)dioxol-5-yl-4-pyridin-2-yl-1H-imidazol-2-yl)benzamide co-treated with EGF protein co-treated with FGF2 protein] results in increased expression of NEUROG2 mRNA (PMID 34480604)
- [LDN 193189 co-treated with 4-(5-benzo(1,3)dioxol-5-yl-4-pyridin-2-yl-1H-imidazol-2-yl)benzamide co-treated with EGF protein co-treated with FGF2 protein] results in increased expression of NQO1 mRNA (PMID 34480604)
- [LDN 193189 co-treated with 4-(5-benzo(1,3)dioxol-5-yl-4-pyridin-2-yl-1H-imidazol-2-yl)benzamide co-treated with EGF protein co-treated with FGF2 protein] results in increased expression of NR2F1 mRNA (PMID 34480604)
- [LDN 193189 co-treated with 4-(5-benzo(1,3)dioxol-5-yl-4-pyridin-2-yl-1H-imidazol-2-yl)benzamide co-treated with EGF protein co-treated with FGF2 protein] results in increased expression of NR2F2 mRNA (PMID 34480604)
- [LDN 193189 co-treated with 4-(5-benzo(1,3)dioxol-5-yl-4-pyridin-2-yl-1H-imidazol-2-yl)benzamide co-treated with EGF protein co-treated with FGF2 protein] results in increased expression of OLIG2 mRNA (PMID 34480604)
- [LDN 193189 co-treated with 4-(5-benzo(1,3)dioxol-5-yl-4-pyridin-2-yl-1H-imidazol-2-yl)benzamide co-treated with EGF protein co-treated with FGF2 protein] results in increased expression of PDE1A mRNA (PMID 34480604)
- [LDN 193189 co-treated with 4-(5-benzo(1,3)dioxol-5-yl-4-pyridin-2-yl-1H-imidazol-2-yl)benzamide co-treated with EGF protein co-treated with FGF2 protein] results in increased expression of RARA mRNA (PMID 34480604)
- [LDN 193189 co-treated with 4-(5-benzo(1,3)dioxol-5-yl-4-pyridin-2-yl-1H-imidazol-2-yl)benzamide co-treated with EGF protein co-treated with FGF2 protein] results in increased expression of RBM20 mRNA (PMID 34480604)
- [LDN 193189 co-treated with 4-(5-benzo(1,3)dioxol-5-yl-4-pyridin-2-yl-1H-imidazol-2-yl)benzamide co-treated with EGF protein co-treated with FGF2 protein] results in increased expression of RRAD mRNA (PMID 34480604)
- [LDN 193189 co-treated with 4-(5-benzo(1,3)dioxol-5-yl-4-pyridin-2-yl-1H-imidazol-2-yl)benzamide co-treated with EGF protein co-treated with FGF2 protein] results in increased expression of SCN2A mRNA (PMID 34480604)
- [LDN 193189 co-treated with 4-(5-benzo(1,3)dioxol-5-yl-4-pyridin-2-yl-1H-imidazol-2-yl)benzamide co-treated with EGF protein co-treated with FGF2 protein] results in increased expression of SEMA3C mRNA (PMID 34480604)
- [LDN 193189 co-treated with 4-(5-benzo(1,3)dioxol-5-yl-4-pyridin-2-yl-1H-imidazol-2-yl)benzamide co-treated with EGF protein co-treated with FGF2 protein] results in increased expression of SH3BP5 mRNA (PMID 34480604)
- [LDN 193189 co-treated with 4-(5-benzo(1,3)dioxol-5-yl-4-pyridin-2-yl-1H-imidazol-2-yl)benzamide co-treated with EGF protein co-treated with FGF2 protein] results in increased expression of SLCO2B1 mRNA (PMID 34480604)
- [LDN 193189 co-treated with 4-(5-benzo(1,3)dioxol-5-yl-4-pyridin-2-yl-1H-imidazol-2-yl)benzamide co-treated with EGF protein co-treated with FGF2 protein] results in increased expression of SOX1 mRNA (PMID 34480604)
- [LDN 193189 co-treated with 4-(5-benzo(1,3)dioxol-5-yl-4-pyridin-2-yl-1H-imidazol-2-yl)benzamide co-treated with EGF protein co-treated with FGF2 protein] results in increased expression of SOX2 mRNA (PMID 34480604)
- [LDN 193189 co-treated with 4-(5-benzo(1,3)dioxol-5-yl-4-pyridin-2-yl-1H-imidazol-2-yl)benzamide co-treated with EGF protein co-treated with FGF2 protein] results in increased expression of SQSTM1 mRNA (PMID 34480604)
- [LDN 193189 co-treated with 4-(5-benzo(1,3)dioxol-5-yl-4-pyridin-2-yl-1H-imidazol-2-yl)benzamide co-treated with EGF protein co-treated with FGF2 protein] results in increased expression of SRXN1 mRNA (PMID 34480604)
- [LDN 193189 co-treated with 4-(5-benzo(1,3)dioxol-5-yl-4-pyridin-2-yl-1H-imidazol-2-yl)benzamide co-treated with EGF protein co-treated with FGF2 protein] results in increased expression of STMN2 mRNA (PMID 34480604)
- [LDN 193189 co-treated with 4-(5-benzo(1,3)dioxol-5-yl-4-pyridin-2-yl-1H-imidazol-2-yl)benzamide co-treated with EGF protein co-treated with FGF2 protein] results in increased expression of TBX2 mRNA (PMID 34480604)
- [LDN 193189 co-treated with 4-(5-benzo(1,3)dioxol-5-yl-4-pyridin-2-yl-1H-imidazol-2-yl)benzamide co-treated with EGF protein co-treated with FGF2 protein] results in increased expression of TFAP2A mRNA (PMID 34480604)
- [LDN 193189 co-treated with 4-(5-benzo(1,3)dioxol-5-yl-4-pyridin-2-yl-1H-imidazol-2-yl)benzamide co-treated with EGF protein co-treated with FGF2 protein] results in increased expression of TFAP2B mRNA (PMID 34480604)
- [LDN 193189 co-treated with 4-(5-benzo(1,3)dioxol-5-yl-4-pyridin-2-yl-1H-imidazol-2-yl)benzamide co-treated with EGF protein co-treated with FGF2 protein] results in increased expression of TF mRNA (PMID 34480604)
- [LDN 193189 co-treated with 4-(5-benzo(1,3)dioxol-5-yl-4-pyridin-2-yl-1H-imidazol-2-yl)benzamide co-treated with EGF protein co-treated with FGF2 protein] results in increased expression of TM4SF4 mRNA (PMID 34480604)
- [LDN 193189 co-treated with 4-(5-benzo(1,3)dioxol-5-yl-4-pyridin-2-yl-1H-imidazol-2-yl)benzamide co-treated with EGF protein co-treated with FGF2 protein] results in increased expression of TXNRD1 mRNA (PMID 34480604)
- [LDN 193189 co-treated with 4-(5-benzo(1,3)dioxol-5-yl-4-pyridin-2-yl-1H-imidazol-2-yl)benzamide co-treated with EGF protein co-treated with FGF2 protein] results in increased expression of UGT2A3 mRNA (PMID 34480604)
- [LDN 193189 co-treated with 4-(5-benzo(1,3)dioxol-5-yl-4-pyridin-2-yl-1H-imidazol-2-yl)benzamide co-treated with EGF protein co-treated with FGF2 protein] results in increased expression of VCAM1 mRNA (PMID 34480604)
- [LDN 193189 co-treated with 4-(5-benzo(1,3)dioxol-5-yl-4-pyridin-2-yl-1H-imidazol-2-yl)benzamide co-treated with EGF protein co-treated with FGF2 protein] results in increased expression of VGLL1 mRNA (PMID 34480604)
- [LDN 193189 co-treated with 4-(5-benzo(1,3)dioxol-5-yl-4-pyridin-2-yl-1H-imidazol-2-yl)benzamide co-treated with EGF protein co-treated with FGF2 protein] results in increased expression of VTN mRNA (PMID 34480604)
- [LDN 193189 co-treated with 4-(5-benzo(1,3)dioxol-5-yl-4-pyridin-2-yl-1H-imidazol-2-yl)benzamide co-treated with EGF protein co-treated with FGF2 protein] results in increased expression of ZFAND2A mRNA (PMID 34480604)
- [NOG protein co-treated with belinostat co-treated with dorsomorphin co-treated with 4-(5-benzo(1,3)dioxol-5-yl-4-pyridin-2-yl-1H-imidazol-2-yl)benzamide] results in decreased expression of EGF mRNA (PMID 27188386)
- [NOG protein co-treated with entinostat co-treated with dorsomorphin co-treated with 4-(5-benzo(1,3)dioxol-5-yl-4-pyridin-2-yl-1H-imidazol-2-yl)benzamide] results in decreased expression of EGF mRNA (PMID 27188386)
- [NOG protein co-treated with mercuric bromide co-treated with dorsomorphin co-treated with 4-(5-benzo(1,3)dioxol-5-yl-4-pyridin-2-yl-1H-imidazol-2-yl)benzamide] results in increased expression of EGF mRNA (PMID 27188386)
- [NOG protein co-treated with Panobinostat co-treated with dorsomorphin co-treated with 4-(5-benzo(1,3)dioxol-5-yl-4-pyridin-2-yl-1H-imidazol-2-yl)benzamide] results in decreased expression of EGF mRNA (PMID 27188386)
- [NOG protein co-treated with p-Chloromercuribenzoic Acid co-treated with dorsomorphin co-treated with 4-(5-benzo(1,3)dioxol-5-yl-4-pyridin-2-yl-1H-imidazol-2-yl)benzamide] results in increased expression of EGF mRNA (PMID 27188386)
- [NOG protein co-treated with Phenylmercuric Acetate co-treated with dorsomorphin co-treated with 4-(5-benzo(1,3)dioxol-5-yl-4-pyridin-2-yl-1H-imidazol-2-yl)benzamide] results in increased expression of EGF mRNA (PMID 27188386)
- [NOG protein co-treated with trichostatin A co-treated with dorsomorphin co-treated with 4-(5-benzo(1,3)dioxol-5-yl-4-pyridin-2-yl-1H-imidazol-2-yl)benzamide] results in decreased expression of EGF mRNA (PMID 27188386)
- [NOG protein co-treated with Valproic Acid co-treated with dorsomorphin co-treated with 4-(5-benzo(1,3)dioxol-5-yl-4-pyridin-2-yl-1H-imidazol-2-yl)benzamide] results in decreased expression of EGF mRNA (PMID 27188386)
- [NOG protein co-treated with Vorinostat co-treated with dorsomorphin co-treated with 4-(5-benzo(1,3)dioxol-5-yl-4-pyridin-2-yl-1H-imidazol-2-yl)benzamide] results in decreased expression of EGF mRNA (PMID 27188386)
- [NOG protein co-treated with Vorinostat co-treated with dorsomorphin co-treated with 4-(5-benzo(1,3)dioxol-5-yl-4-pyridin-2-yl-1H-imidazol-2-yl)benzamide] results in increased expression of EGFL6 mRNA (PMID 27188386)
- [NOG protein co-treated with mercuric bromide co-treated with dorsomorphin co-treated with 4-(5-benzo(1,3)dioxol-5-yl-4-pyridin-2-yl-1H-imidazol-2-yl)benzamide] results in decreased expression of EGFL7 mRNA (PMID 27188386)
- [NOG protein co-treated with p-Chloromercuribenzoic Acid co-treated with dorsomorphin co-treated with 4-(5-benzo(1,3)dioxol-5-yl-4-pyridin-2-yl-1H-imidazol-2-yl)benzamide] results in decreased expression of EGFL7 mRNA (PMID 27188386)
- [NOG protein co-treated with Phenylmercuric Acetate co-treated with dorsomorphin co-treated with 4-(5-benzo(1,3)dioxol-5-yl-4-pyridin-2-yl-1H-imidazol-2-yl)benzamide] results in decreased expression of EGFL7 mRNA (PMID 27188386)
- [NOG protein co-treated with Valproic Acid co-treated with dorsomorphin co-treated with 4-(5-benzo(1,3)dioxol-5-yl-4-pyridin-2-yl-1H-imidazol-2-yl)benzamide] results in increased expression of EGFLAM mRNA (PMID 27188386)
- [NOG protein co-treated with Vorinostat co-treated with dorsomorphin co-treated with 4-(5-benzo(1,3)dioxol-5-yl-4-pyridin-2-yl-1H-imidazol-2-yl)benzamide] results in increased expression of EGFLAM mRNA (PMID 27188386)
- [NOG protein co-treated with p-Chloromercuribenzoic Acid co-treated with dorsomorphin co-treated with 4-(5-benzo(1,3)dioxol-5-yl-4-pyridin-2-yl-1H-imidazol-2-yl)benzamide] results in decreased expression of EGFR mRNA (PMID 27188386)
- [NOG protein co-treated with Phenylmercuric Acetate co-treated with dorsomorphin co-treated with 4-(5-benzo(1,3)dioxol-5-yl-4-pyridin-2-yl-1H-imidazol-2-yl)benzamide] results in increased expression of EGFR mRNA (PMID 27188386)
- [NOG protein co-treated with trichostatin A co-treated with dorsomorphin co-treated with 4-(5-benzo(1,3)dioxol-5-yl-4-pyridin-2-yl-1H-imidazol-2-yl)benzamide] results in increased expression of EGFR mRNA (PMID 27188386)
- [NOG protein co-treated with Valproic Acid co-treated with dorsomorphin co-treated with 4-(5-benzo(1,3)dioxol-5-yl-4-pyridin-2-yl-1H-imidazol-2-yl)benzamide] results in increased expression of EGFR mRNA (PMID 27188386)
- [NOG protein co-treated with methylmercuric chloride co-treated with dorsomorphin co-treated with 4-(5-benzo(1,3)dioxol-5-yl-4-pyridin-2-yl-1H-imidazol-2-yl)benzamide] results in increased expression of EGLN3 mRNA (PMID 27188386)
- [NOG protein co-treated with trichostatin A co-treated with dorsomorphin co-treated with 4-(5-benzo(1,3)dioxol-5-yl-4-pyridin-2-yl-1H-imidazol-2-yl)benzamide] results in decreased expression of EGLN3 mRNA (PMID 27188386)
- [NOG protein co-treated with Valproic Acid co-treated with dorsomorphin co-treated with 4-(5-benzo(1,3)dioxol-5-yl-4-pyridin-2-yl-1H-imidazol-2-yl)benzamide] results in decreased expression of EGLN3 mRNA (PMID 27188386)
- [NOG protein co-treated with methylmercuric chloride co-treated with dorsomorphin co-treated with 4-(5-benzo(1,3)dioxol-5-yl-4-pyridin-2-yl-1H-imidazol-2-yl)benzamide] results in increased expression of EGR1 mRNA (PMID 27188386)
- [NOG protein co-treated with p-Chloromercuribenzoic Acid co-treated with dorsomorphin co-treated with 4-(5-benzo(1,3)dioxol-5-yl-4-pyridin-2-yl-1H-imidazol-2-yl)benzamide] results in increased expression of EGR1 mRNA (PMID 27188386)
- [NOG protein co-treated with p-Chloromercuribenzoic Acid co-treated with dorsomorphin co-treated with 4-(5-benzo(1,3)dioxol-5-yl-4-pyridin-2-yl-1H-imidazol-2-yl)benzamide] results in increased expression of EGR2 mRNA (PMID 27188386)
- [NOG protein co-treated with entinostat co-treated with dorsomorphin co-treated with 4-(5-benzo(1,3)dioxol-5-yl-4-pyridin-2-yl-1H-imidazol-2-yl)benzamide] results in decreased expression of EGR3 mRNA (PMID 27188386)
- [NOG protein co-treated with Phenylmercuric Acetate co-treated with dorsomorphin co-treated with 4-(5-benzo(1,3)dioxol-5-yl-4-pyridin-2-yl-1H-imidazol-2-yl)benzamide] results in decreased expression of EGR3 mRNA (PMID 27188386)
- [NOG protein co-treated with entinostat co-treated with dorsomorphin co-treated with 4-(5-benzo(1,3)dioxol-5-yl-4-pyridin-2-yl-1H-imidazol-2-yl)benzamide] results in decreased expression of EGR4 mRNA (PMID 27188386)
- [NOG protein co-treated with p-Chloromercuribenzoic Acid co-treated with dorsomorphin co-treated with 4-(5-benzo(1,3)dioxol-5-yl-4-pyridin-2-yl-1H-imidazol-2-yl)benzamide] results in increased expression of EGR4 mRNA (PMID 27188386)
- [NOG protein co-treated with trichostatin A co-treated with dorsomorphin co-treated with 4-(5-benzo(1,3)dioxol-5-yl-4-pyridin-2-yl-1H-imidazol-2-yl)benzamide] results in decreased expression of EHBP1 mRNA (PMID 27188386)
- [LDN 193189 co-treated with 4-(5-benzo(1,3)dioxol-5-yl-4-pyridin-2-yl-1H-imidazol-2-yl)benzamide co-treated with FGF2 protein] results in increased expression of EHD1 protein (PMID 37664457)
- [NOG protein co-treated with Phenylmercuric Acetate co-treated with dorsomorphin co-treated with 4-(5-benzo(1,3)dioxol-5-yl-4-pyridin-2-yl-1H-imidazol-2-yl)benzamide] results in increased expression of EHD1 mRNA (PMID 27188386)
- [NOG protein co-treated with entinostat co-treated with dorsomorphin co-treated with 4-(5-benzo(1,3)dioxol-5-yl-4-pyridin-2-yl-1H-imidazol-2-yl)benzamide] results in increased expression of EHD2 mRNA (PMID 27188386)
- [NOG protein co-treated with Valproic Acid co-treated with dorsomorphin co-treated with 4-(5-benzo(1,3)dioxol-5-yl-4-pyridin-2-yl-1H-imidazol-2-yl)benzamide] results in increased expression of EHD2 mRNA (PMID 27188386)
- [LDN 193189 co-treated with 4-(5-benzo(1,3)dioxol-5-yl-4-pyridin-2-yl-1H-imidazol-2-yl)benzamide co-treated with FGF2 protein] results in decreased expression of EHD4 protein (PMID 37664457)
- [NOG protein co-treated with Phenylmercuric Acetate co-treated with dorsomorphin co-treated with 4-(5-benzo(1,3)dioxol-5-yl-4-pyridin-2-yl-1H-imidazol-2-yl)benzamide] results in increased expression of EHD4 mRNA (PMID 27188386)
- [NOG protein co-treated with Valproic Acid co-treated with dorsomorphin co-treated with 4-(5-benzo(1,3)dioxol-5-yl-4-pyridin-2-yl-1H-imidazol-2-yl)benzamide] results in increased expression of EHD4 mRNA (PMID 27188386)
- [LDN 193189 co-treated with 4-(5-benzo(1,3)dioxol-5-yl-4-pyridin-2-yl-1H-imidazol-2-yl)benzamide co-treated with FGF2 protein] results in decreased expression of EHMT2 protein (PMID 37664457)
- [NOG protein co-treated with Phenylmercuric Acetate co-treated with dorsomorphin co-treated with 4-(5-benzo(1,3)dioxol-5-yl-4-pyridin-2-yl-1H-imidazol-2-yl)benzamide] results in decreased expression of EHMT2 mRNA (PMID 27188386)
- [NOG protein co-treated with Valproic Acid co-treated with dorsomorphin co-treated with 4-(5-benzo(1,3)dioxol-5-yl-4-pyridin-2-yl-1H-imidazol-2-yl)benzamide] results in decreased expression of EHMT2 mRNA (PMID 27188386)
- [NOG protein co-treated with p-Chloromercuribenzoic Acid co-treated with dorsomorphin co-treated with 4-(5-benzo(1,3)dioxol-5-yl-4-pyridin-2-yl-1H-imidazol-2-yl)benzamide] results in decreased expression of EID2B mRNA (PMID 27188386)
- [NOG protein co-treated with Phenylmercuric Acetate co-treated with dorsomorphin co-treated with 4-(5-benzo(1,3)dioxol-5-yl-4-pyridin-2-yl-1H-imidazol-2-yl)benzamide] results in decreased expression of EID2B mRNA (PMID 27188386)
- [NOG protein co-treated with trichostatin A co-treated with dorsomorphin co-treated with 4-(5-benzo(1,3)dioxol-5-yl-4-pyridin-2-yl-1H-imidazol-2-yl)benzamide] results in decreased expression of EID2B mRNA (PMID 27188386)
- [NOG protein co-treated with Valproic Acid co-treated with dorsomorphin co-treated with 4-(5-benzo(1,3)dioxol-5-yl-4-pyridin-2-yl-1H-imidazol-2-yl)benzamide] results in decreased expression of EID2B mRNA (PMID 27188386)
- [NOG protein co-treated with mercuric bromide co-treated with dorsomorphin co-treated with 4-(5-benzo(1,3)dioxol-5-yl-4-pyridin-2-yl-1H-imidazol-2-yl)benzamide] results in decreased expression of EID3 mRNA (PMID 27188386)
- [NOG protein co-treated with p-Chloromercuribenzoic Acid co-treated with dorsomorphin co-treated with 4-(5-benzo(1,3)dioxol-5-yl-4-pyridin-2-yl-1H-imidazol-2-yl)benzamide] results in decreased expression of EID3 mRNA (PMID 27188386)
- [NOG protein co-treated with Phenylmercuric Acetate co-treated with dorsomorphin co-treated with 4-(5-benzo(1,3)dioxol-5-yl-4-pyridin-2-yl-1H-imidazol-2-yl)benzamide] results in increased expression of EIF1 mRNA (PMID 27188386)
- [LDN 193189 co-treated with 4-(5-benzo(1,3)dioxol-5-yl-4-pyridin-2-yl-1H-imidazol-2-yl)benzamide co-treated with FGF2 protein] results in decreased expression of EIF2A protein (PMID 37664457)
- [NOG protein co-treated with Valproic Acid co-treated with dorsomorphin co-treated with 4-(5-benzo(1,3)dioxol-5-yl-4-pyridin-2-yl-1H-imidazol-2-yl)benzamide] results in increased expression of EIF2AK3 mRNA (PMID 27188386)
- [NOG protein co-treated with entinostat co-treated with dorsomorphin co-treated with 4-(5-benzo(1,3)dioxol-5-yl-4-pyridin-2-yl-1H-imidazol-2-yl)benzamide] results in increased expression of EIF2AK4 mRNA (PMID 27188386)
- [NOG protein co-treated with p-Chloromercuribenzoic Acid co-treated with dorsomorphin co-treated with 4-(5-benzo(1,3)dioxol-5-yl-4-pyridin-2-yl-1H-imidazol-2-yl)benzamide] results in decreased expression of EIF2AK4 mRNA (PMID 27188386)
- [LDN 193189 co-treated with 4-(5-benzo(1,3)dioxol-5-yl-4-pyridin-2-yl-1H-imidazol-2-yl)benzamide co-treated with FGF2 protein] results in increased expression of EIF2B1 protein (PMID 37664457)
- [LDN 193189 co-treated with 4-(5-benzo(1,3)dioxol-5-yl-4-pyridin-2-yl-1H-imidazol-2-yl)benzamide co-treated with FGF2 protein] results in decreased expression of EIF2S1 protein (PMID 37664457)
- [NOG protein co-treated with Valproic Acid co-treated with dorsomorphin co-treated with 4-(5-benzo(1,3)dioxol-5-yl-4-pyridin-2-yl-1H-imidazol-2-yl)benzamide] results in increased expression of EIF2S1 mRNA (PMID 27188386)
- [LDN 193189 co-treated with 4-(5-benzo(1,3)dioxol-5-yl-4-pyridin-2-yl-1H-imidazol-2-yl)benzamide co-treated with FGF2 protein] results in decreased expression of EIF2S2 protein (PMID 37664457)
- [LDN 193189 co-treated with 4-(5-benzo(1,3)dioxol-5-yl-4-pyridin-2-yl-1H-imidazol-2-yl)benzamide co-treated with FGF2 protein] results in decreased expression of EIF3A protein (PMID 37664457)
- [LDN 193189 co-treated with 4-(5-benzo(1,3)dioxol-5-yl-4-pyridin-2-yl-1H-imidazol-2-yl)benzamide co-treated with FGF2 protein] results in decreased expression of EIF3B protein (PMID 37664457)
- [LDN 193189 co-treated with 4-(5-benzo(1,3)dioxol-5-yl-4-pyridin-2-yl-1H-imidazol-2-yl)benzamide co-treated with FGF2 protein] results in decreased expression of EIF3D protein (PMID 37664457)
- [LDN 193189 co-treated with 4-(5-benzo(1,3)dioxol-5-yl-4-pyridin-2-yl-1H-imidazol-2-yl)benzamide co-treated with FGF2 protein] results in decreased expression of EIF3E protein (PMID 37664457)
- [LDN 193189 co-treated with 4-(5-benzo(1,3)dioxol-5-yl-4-pyridin-2-yl-1H-imidazol-2-yl)benzamide co-treated with FGF2 protein] results in decreased expression of EIF3F protein (PMID 37664457)
- [LDN 193189 co-treated with 4-(5-benzo(1,3)dioxol-5-yl-4-pyridin-2-yl-1H-imidazol-2-yl)benzamide co-treated with FGF2 protein] results in decreased expression of EIF3G protein (PMID 37664457)
- [LDN 193189 co-treated with 4-(5-benzo(1,3)dioxol-5-yl-4-pyridin-2-yl-1H-imidazol-2-yl)benzamide co-treated with FGF2 protein] results in decreased expression of EIF3H protein (PMID 37664457)
- [LDN 193189 co-treated with 4-(5-benzo(1,3)dioxol-5-yl-4-pyridin-2-yl-1H-imidazol-2-yl)benzamide co-treated with FGF2 protein] results in decreased expression of EIF3I protein (PMID 37664457)
- [NOG protein co-treated with Phenylmercuric Acetate co-treated with dorsomorphin co-treated with 4-(5-benzo(1,3)dioxol-5-yl-4-pyridin-2-yl-1H-imidazol-2-yl)benzamide] results in decreased expression of EIF3J-DT mRNA (PMID 27188386)
- [NOG protein co-treated with trichostatin A co-treated with dorsomorphin co-treated with 4-(5-benzo(1,3)dioxol-5-yl-4-pyridin-2-yl-1H-imidazol-2-yl)benzamide] results in decreased expression of EIF3J-DT mRNA (PMID 27188386)
- [NOG protein co-treated with Valproic Acid co-treated with dorsomorphin co-treated with 4-(5-benzo(1,3)dioxol-5-yl-4-pyridin-2-yl-1H-imidazol-2-yl)benzamide] results in decreased expression of EIF3J-DT mRNA (PMID 27188386)
- [LDN 193189 co-treated with 4-(5-benzo(1,3)dioxol-5-yl-4-pyridin-2-yl-1H-imidazol-2-yl)benzamide co-treated with FGF2 protein] results in decreased expression of EIF3K protein (PMID 37664457)
- [LDN 193189 co-treated with 4-(5-benzo(1,3)dioxol-5-yl-4-pyridin-2-yl-1H-imidazol-2-yl)benzamide co-treated with FGF2 protein] results in decreased expression of EIF3L protein (PMID 37664457)
- [LDN 193189 co-treated with 4-(5-benzo(1,3)dioxol-5-yl-4-pyridin-2-yl-1H-imidazol-2-yl)benzamide co-treated with FGF2 protein] results in decreased expression of EIF3M protein (PMID 37664457)
- [LDN 193189 co-treated with 4-(5-benzo(1,3)dioxol-5-yl-4-pyridin-2-yl-1H-imidazol-2-yl)benzamide co-treated with FGF2 protein] results in decreased expression of EIF4A1 protein (PMID 37664457)
- [LDN 193189 co-treated with 4-(5-benzo(1,3)dioxol-5-yl-4-pyridin-2-yl-1H-imidazol-2-yl)benzamide co-treated with FGF2 protein] results in decreased expression of EIF4B protein (PMID 37664457)
- [NOG protein co-treated with Phenylmercuric Acetate co-treated with dorsomorphin co-treated with 4-(5-benzo(1,3)dioxol-5-yl-4-pyridin-2-yl-1H-imidazol-2-yl)benzamide] results in decreased expression of EIF4B mRNA (PMID 27188386)
- [NOG protein co-treated with mercuric bromide co-treated with dorsomorphin co-treated with 4-(5-benzo(1,3)dioxol-5-yl-4-pyridin-2-yl-1H-imidazol-2-yl)benzamide] results in decreased expression of EIF4E3 mRNA (PMID 27188386)
- [NOG protein co-treated with Panobinostat co-treated with dorsomorphin co-treated with 4-(5-benzo(1,3)dioxol-5-yl-4-pyridin-2-yl-1H-imidazol-2-yl)benzamide] results in decreased expression of EIF4E3 mRNA (PMID 27188386)
- [NOG protein co-treated with p-Chloromercuribenzoic Acid co-treated with dorsomorphin co-treated with 4-(5-benzo(1,3)dioxol-5-yl-4-pyridin-2-yl-1H-imidazol-2-yl)benzamide] results in decreased expression of EIF4E3 mRNA (PMID 27188386)
- [NOG protein co-treated with Phenylmercuric Acetate co-treated with dorsomorphin co-treated with 4-(5-benzo(1,3)dioxol-5-yl-4-pyridin-2-yl-1H-imidazol-2-yl)benzamide] results in decreased expression of EIF4E3 mRNA (PMID 27188386)
- [NOG protein co-treated with trichostatin A co-treated with dorsomorphin co-treated with 4-(5-benzo(1,3)dioxol-5-yl-4-pyridin-2-yl-1H-imidazol-2-yl)benzamide] results in decreased expression of EIF4E3 mRNA (PMID 27188386)
- [NOG protein co-treated with Valproic Acid co-treated with dorsomorphin co-treated with 4-(5-benzo(1,3)dioxol-5-yl-4-pyridin-2-yl-1H-imidazol-2-yl)benzamide] results in decreased expression of EIF4E3 mRNA (PMID 27188386)
- [NOG protein co-treated with entinostat co-treated with dorsomorphin co-treated with 4-(5-benzo(1,3)dioxol-5-yl-4-pyridin-2-yl-1H-imidazol-2-yl)benzamide] results in increased expression of EIF4EBP1 mRNA (PMID 27188386)
- [NOG protein co-treated with trichostatin A co-treated with dorsomorphin co-treated with 4-(5-benzo(1,3)dioxol-5-yl-4-pyridin-2-yl-1H-imidazol-2-yl)benzamide] results in increased expression of EIF4EBP1 mRNA (PMID 27188386)
